# FABP9, fatty acid binding protein 9, testis (Macaca mulatta)

Lipid-related gene in the LIPID MAPS Proteome Database (LMP014085). Gene ID 701222. UniProt F7GMK2.

Alternate names: fatty acid-binding protein 9;
Map Location: chromosome:8
Similarity: Belongs to the calycin superfamily. Fatty-acid binding protein (FABP) family.
GO function: lipid binding (IEA); transporter activity (IEA)
Domains: Calycin; Calycin-like; Cytosolic fatty-acid binding; Lipocalin/cytosolic fatty-acid binding domain